Ortholog: kallikrein 10
KEGG ortholog K09619
Symbol: KLK10, PRSSL1
EC: 3.4.21.-

Functional classification
* KEGG Orthology (KO) > Brite Hierarchies > Protein families: metabolism > Peptidases and inhibitors
* Peptidases and inhibitors > Serine peptidases > Family S1: chymotrypsin family

Genes in model organisms
* Homo sapiens (human): KLK10
* Mus musculus (house mouse): Klk10
* Rattus norvegicus (rat): Klk10

References
* Angelopoulou K and Karagiannis GS. The canine kallikrein-related peptidases 9 and 10: structural characterization and expression in mammary cancer. Mamm Genome 20:758-67 (2009) doi:10.1007/s00335-009-9237-y
